MNXR102561: Phosphatidylglycerol phosphate phosphatase (n-C14:0)

Reaction: H(+) + Phosphatidylglycerol (ditetradecanoyl, n-C14:0) + phosphate = Phosphatidylglycerophosphate (ditetradecanoyl, n-C14:0) + H2O
Mass and charge balanced.
Compounds:
- H(+) (MNXM1; mnx:PROTON), H, charge 1, SMILES [H+]
- Phosphatidylglycerol (ditetradecanoyl, n-C14:0) (MNXM737417; biggM:pg140), C34H66O10P, charge -1, SMILES CCCCCCCCCCCCCC(=O)OCC(COP(=O)([O-])OCC(O)CO)OC(=O)CCCCCCCCCCCCC
- phosphate (MNXM9; chebi:43474), HO4P, charge -2, SMILES [H]OP(=O)([O-])[O-]
- Phosphatidylglycerophosphate (ditetradecanoyl, n-C14:0) (MNXM5272; biggM:pgp140), C34H66O13P2, charge -2, SMILES CCCCCCCCCCCCCC(=O)OCC(COP(=O)([O-])OCC(O)COP(=O)([O-])O)OC(=O)CCCCCCCCCCCCC
- H2O (WATER; mnx:WATER), H2O, charge 0, SMILES [H]O[H]

The same reaction in each source database:
- BiGG PGPP140 (Phosphatidylglycerol phosphate phosphatase (n-C14:0)): Phosphatidylglycerol (ditetradecanoyl, n-C14:0) + Phosphate = H2O H2O + Phosphatidylglycerophosphate (ditetradecanoyl, n-C14:0)
- BiGG PGPP140pp (Phosphatidylglycerol phosphate phosphatase (periplasm, n-C14:0)): Phosphatidylglycerol (ditetradecanoyl, n-C14:0) + Phosphate = H2O H2O + Phosphatidylglycerophosphate (ditetradecanoyl, n-C14:0)
- VMH PGPP140: Water + Phosphatidylglycerophosphate (ditetradecanoyl, n-C14:0) => hydrogenphosphate + Phosphatidylglycerol (ditetradecanoyl, n-C14:0)
